GMP biosynthesis in Methanosphaerula palustris (strain ATCC BAA-1556 / DSM 19958 / E1-9c)

Class: Purine metabolism

Sub-pathway: GMP from XMP (L-Gln route)
Step 1 of 1: GMP synthase [glutamine-hydrolyzing] subunit B, gene guaAB (Mpal_0069), UniProt B8GIB2, EC 6.3.5.2
  XMP + L-glutamine + ATP + H2O = GMP + L-glutamate + AMP + diphosphate + 2 H(+) [RHEA:11680]
  Function: Catalyzes the synthesis of GMP from XMP.
  Evidence for the pathway: by sequence model
